Bulky DNA adducts, increase leads to Increase, Chromosomal aberrations
Key event relationship 3799, AOP-Wiki
Upstream event: Bulky DNA adducts, increase
Downstream event: Increase, Chromosomal aberrations

Taxa (evidence): all species (high)
Life stages: All life stages (high)
Sex: Unspecific (high)

Part of:
- Bulky DNA adducts leading to chromosomal aberrations and mutations (AOP 644)

Description:
This KER describes the relationship between increased Bulky DNA adduct formation (upstream KD/MIE) and increased chromosomal aberrations (downstream KE/AO2). The likelihood of chromosomal aberrations (downstream KE/AO2) increases with the accumulation and persistence of DNA adducts, particularly bulky adducts that substantially distort DNA structure and interfere with normal DNA replication and repair. Under these conditions, DNA damage is more likely to be converted into structural chromosomal alterations, resulting in an increased frequency of chromosomal aberrations.

Evidence collection:
Evidence was collected for this KER in two methods. The initial method being through expert knowledge from Dr. Carole Yauk, Emmanuelle Demuynck, and the research team at PARC. The second strategy followed that described in Huliganga (2025).
The initial articles collected were from expert knowledge through presentation as well as previous searches conducted by the PARC team with Emmanuelle as a lead. Notably, the paper provided by Dr. Yauk was used to look for direct connections in connectedpapers.com. Any paper with direct connections, that being a forward or backward citation, were collected. The papers provided by Emmanuelle and the PARC team were already sorted in an Excel spreadsheet. These were then sorted for which were labeled as having “relevance” to the overall AOP and collected. The final two collections were conducted on 6/26/2026 and 7/15/2026, using OMNI (provided by the University of Ottawa). The searches consisted of Boolean strings using either “any field contains” or “any phrase contains exact phrase” requirements with the titles of the KEs as the terms (e.g. “any field contains ‘Bulky adducts’ AND ‘chromosomal aberrations’”). A full list of terms used has been included below.
The initial search strategy was very focused due to the project deadline. For this reason, the searches were restricted to:
Bulky adduct and chromosome;
Bulky adduct and chromosomal aberrations;
Bulky adducts and mutations;
Inadequate repair and mutation; and
Inadequate repair and DNA strand breaks.
All articles from expert sources were added to covidence.com for tracking systematic review of the articles. For the searches using OMNI, only the top 50 results were downloaded to RIS file and submitted to covidence.com for review. During this time, covidence was able to remove duplicates as well as help organize inclusion criteria following a modified PECO like that in Huliganga (2025). The inclusion criteria, for this specific KER, included: Bulky DNA adducts, Chromosomal aberrations (or any combination of these two), All species, all life stages. During review of the titles and abstracts it was noted on each paper the reason for inclusion to the next step or the reason for exclusion from the review. Once they reached full text review, the paper was reviewed for relevant data, graphs, methods, as well as background of the KER. Once all papers were reviewed, the data was extracted and placed into the corresponding KER. The final search day, on the 15th of July, was not included in Covidence.com, as there were only 24 articles and it was found easier to read through each paper separately and determine inclusion at the point of reading using the same inclusion criteria.

Weight of evidence:
The scientific evidence supporting this KER is generally strong particularly with respect to dose-response and incidence concordance. Multiple studies have demonstrated consistent increases in upstream and downstream events across a range of exposure levels and biological tissues, while epidemiological observations show an association between adduct formation and chromosomal aberrations in exposed populations with polymorphisms. Temporal concordance remains less well established, as relatively few studies have directly measured both key events within the same experimental design. This limitation introduces some uncertainty regarding the precise progression of events. Nevertheless, the mechanistic relationship is supported by substantial biological plausibility and convergent empirical evidence from both experimental and observational studies. Overall, despite gaps in temporal evidence and direct event-to-event measurements, the weight of evidence supports a high level of confidence in this KER.

Biological plausibility:
Bulky DNA adducts distort DNA structure and impede DNA replication (Kaufman et al., 1989, Muipalli A., 2015; Rossner et al., 2015). The adducts are repaired through nucleotide excision repair (NER) which is a very well understood molecular pathway (Gillet et al., 2006; Reardon et al., 2005). Persistent adducts can stall replication forks and generate replication stress (Kaufman et al., 1989), leading to fork collapse and formation of DNA double-strand breaks (Kaufmann et al., 1989). Double-strand breaks are particularly important precursors of chromosomal aberrations because inaccurate repair through pathways such as non-homologous end joining can result in chromosome deletions, translocations, inversions, and other structural alterations (Nikolova et al., 2014; Rossner et al., 2015). Consistent with this mechanism, exposure to benzo[a]pyrene and its reactive metabolite BPDE induces bulky DNA adduct formation, increases markers of DNA double-strand breaks, and is associated with elevated frequencies of chromosomal damage including micronuclei and chromosomal translocations (Kaufmann, 1989; Georgiadis et al., 2004; Long et al., 2018; Rossner et al., 2021). Thus, the relationship between bulky DNA adduct formation and chromosomal aberrations is biologically plausible and supported by established understanding of replication stress, DNA repair failure, and double-strand break generation.

Empirical evidence:
I have summarized the most relevant, strongest supporting references for empirical support for this KER in Table 1 below.
The highest quality study linking adducts to chromosomal aberrations (e.g. micronuclei) is an extensive study conducted by Long et al (2018). In this study, dose-concordance was extensively studied finding in bone marrow at a dose of 0.78 mg/kg bw/day there was a significant increase in DNA adducts without an increase in micronuclei formation until 3.13 mg/kg bw/day at which point there was a 4.5- and 3.7-fold increase in reticulocytes and monochromic erythrocytes, respectively. This study also shows that as the adduct levels increased, so do the micronuclei; when there is no increase in adduct formation at the lowest levels of exposure, there is no increase in micronuclei formation.
Mimmler et al. (2016) was able to establish both a dose and temporal concordance when they observed DNA adducts were detected as early as 2 hours after exposure to 50 uM PhIP and continued to increase through 48 hours. Following exposure to 1 uM N-OH-PhIP, adduct levels were detectable at 8 hours but declined by 24 hours. Chromosomal aberrations were assessed after a 24-hour exposure to 2.5 uM N-OH-PhIP followed by 14-hour mitotic arrest period, at which time aberration frequencies were significantly increased. The formation of aberrations is consistent with the initial increase of adduct formation over time after exposure establishing a time-response concordance as well as increasing dose resulting in increasing adduct formation and aberration formation.
Georgiadis et al. conducted multiple epidemiological studies on adduct and aberration formation in populations exposed to Environmental Tobacco Smoke (ETS) and B[a]P. In 2004 the researchers were able to link adduct formation, as a biomarker for exposure, to aberrant chromosomes, as a biomarker of effect. In 2005, they were able to find a ~2 to 2.5-fold increase in DNA adduct level with similar effects in aberrant chromosomes of individuals that are carriers of at least one polymorphism in the CYP1A1 gene compared to wild type allele. These findings support the essentiality of DNA adducts to chromosomal aberrations.
Table 1. Relevant empirical studies
Species, Life Stage, Sex Tested | Stressor(s) | Specific Concordance | Effect on Upstream event (descriptive) | Effect on downstream event (descriptive) | Citation
- MutaMouse - male - 12-13 weeks old | B[a]P | Dose | LOGEL for bone marrow: 0.78 mg/kg bw/day 50 mg/kg bw/day had a 19.6-fold increase from control | Significant increase in RETs and NCEs at 3.13 mg/kg bw/day with RETs & NCEs having 4.5-fold and 3.7-fold increase respectively. | Long et al., 2018
- V79 chinese hamster cells (metabolically deficient) - V79 derived cells exposing human CP450 1A2 and human sulfotransferase 1A1, - Human colorectal cancer cells (HCT116, Caco-2) - Non-transformed human colonic epithelial cells (HCEC) | PhIP & metabolite N-OH-PhIP | Dose & time | Increase in adducts starting at 2 hours and increasing over the course of 48 hours from one exposure. At 1 uM dose, there was a peak of adducts after 8 hours with a decrease in adducts shown at 24 hours. When the dose was increased, (10-fold) the adduct level significantly increased without recovery at the 24-hour mark. | After 24 hours, with a single dose of 2.5 uM N-OH-PhIP, there was a significantly slight increase in cells with aberrations. When the main repair system is inhibited and stressors are introduced, a significantly large increase in aberrations is observed. | Mimmler et al., 2016
- Homo Sapiens (mean age 21.4 +- 1.5 yrs) | PAHs (Environmental Tobacco Smoke (ETS) & B[a]P) | Incidence & concentration | Higher ETS and PAH exposure, particularly in individuals with enhanced CYP1A1 genotypes, was associated with increased bulky DNA adduct levels | Increased frequencies of aberrant cells (chromosomal aberrations) were observed under the same exposure and genotype conditions that produced elevated bulky DNA adduct levels. Changes in chromosomal aberrations paralleled changes in DNA adduct levels | Georgiadis et al., 2004
- Homo Sapiens - 18-25 yrs - 58 males - 136 females | B[a]P | Incidence & concentration | Increase in bulky DNA adducts in lymphocytes | Increased amount of aberrant chromosomes | Georgiadis et al., 2005

Uncertainties and inconsistencies:
The empirical evidence supporting this KER primarily addresses dose concordance and incidence concordance with limited information regarding temporal concordance. This limitation reduces confidence in the quantitative characterization of the relationship. Additionally, without direct adduct measurement, it is difficult to determine downstream sensitivity or other experimental or biological factors. Overall, these limitations introduce uncertainty into the overall weight of evidence supporting the KER.

Known modulating factors:
Modulating Factor (MF) | MF Specification | Effect(s) on the KER | Reference(s)
Genetic Polymorphism | Any polymorphism impacting nucleotide excision repair, or double strand break repair | An increase in DNA adducts levels (KE upstream) and similar trends in aberrant chromosomes (KE downstream). | Georgiadis et al., 2004; Georgiadis et al., 2005
Damaged Repair | Inhibition of ATR-interacting protein (recruits protein kinase ATR as key event in DNA damage response) | A significantly slight increase in aberrations (before inhibition) with a dramatic increase in ATR inhibition. | Mimmler et al., 2016

Quantitative understanding:
Available evidence suggests that a substantial increase in DNA adduct formation is required before detecting chromosomal aberrations. In the study conducted by Long et al., increases in DNA adducts were observed at doses as low as 0.20 mg/kg bw/day. While statistically significant increases in micronucleated reticulocytes and normochromatic erythrocytes were not observed until 3.13 mg/kg bw/day. Micronucleus frequencies increased approximately 4.5-fold and 3.7-fold above control levels at this dose, indicating that substantial accumulation of DNA adducts is required before measurable chromosomal damage is induced. This threshold-like relationship is further supported by benchmark dose modelling, where the BMD100 for DNA adduct formation (0.0286 mg/kg bw/day), is three orders of magnitude below the BMD for micronuclei (10.2 mg/kg bw/day), demonstrating that DNA adduct formation is a considerably more sensitive endpoint.
Evidence for the temporal relationship between these key events is more limited. Mimmler et al. demonstrated that DNA adducts were detectable within 2-8 hours of exposure and remained elevated for up to 48 hours depending on the compound and concentration used. In contrast, chromosomal aberrations were only evaluated after approximately 38 hours (24-hours exposure plus 14-hour mitotic arrest), at which point significant increases were observed. These findings indicate that DNA adduct formation precedes chromosomal aberration induction. However, the minimum duration or magnitude of adduct accumulation required to trigger chromosomal damage cannot be quantitatively defined because both key events were not assessed concurrently across multiple time points. Consequently, while there is strong evidence that DNA adduct formation occurs earlier and at lower doses than chromosomal aberrations, the precise temporal and quantitative relationship between the two key events remains uncertain. This shows that DNA adduct formation is a more sensitive endpoint and requires approximately 4- to 16-fold lower dose than those required to induce significant micronucleus formation.

Response-response relationship:
The graphs below were created using RStudio (version 4.6.1) and using AIC to find the models of best fit. Data was sourced from Long et al., 2018.

Time scale:
The ability to detail and develop a time-scale relationship for the two KEs is very complex and tissue-specific. Like in dose-response, each tissue has a different rate of metabolism, adduct formation, micronuclei formation, and repair. This causes a need for tissue specific timescales and not one larger organism wide timescale.

Feedback loops:
No positive or negative feedback mechanisms related to this KER were identified in the literature reviewed. Consequently, there is currently no evidence to indicate whether feedback/feedforward loops influence this relationship, nor is there information available on their time-course, persistence, or homeostatic limits. It should be noted that this conclusion is based on the studies identified in the present literature search. Relevant publications may exist but were not captured due to limitations in search terminology, database coverage, or the number of papers assessed.

Taxonomic applicability:
Due to the conserved structure of DNA across cellular organisms, the potential for bulky adduct formation exists across taxa, sexes, and life stages. Bulky DNA adducts can form in a wide range of cell types following exposure to endogenous and exogenous genotoxic agents (Long et al., 2018). The cellular processes involved in DNA damage recognition and repair are also broadly conserved across species. While quantitative differences in adduct formation and repair may occur among taxa, sexes, and developmental stages, elevated levels of persistent DNA adduct increase the likelihood of chromosomal aberrations in dividing cells. Therefore, this KER is considered broadly applicable across taxa, sexes, and life stages.

References:
Bi, Xiaohui, et al. “DNA Polymerase κ Is Specifically Required for Recovery from the Benzo[a]Pyrene-Dihydrodiol Epoxide (BPDE)-Induced S-Phase Checkpoint.” The Journal of Biological Chemistry [United States], vol. 280, no. 23, June 2005, pp. 22343–55, https://doi.org/10.1074/jbc.M501562200.
Georgiadis, P., et al. “Impact of Phase I or Phase II Enzyme Polymorphisms on Lymphocyte DNA Adducts in Subjects Exposed to Urban Air Pollution and Environmental Tobacco Smoke.” Toxicology Letters [Shannon], vol. 149, no. 1, April 2004, pp. 269–80, https://doi.org/10.1016/j.toxlet.2003.12.038.
Georgiadis, Panagiotis, et al. “Interactions between CYP1A1 Polymorphisms and Exposure to Environmental Tobacco Smoke in the Modulation of Lymphocyte Bulky DNA Adducts and Chromosomal Aberrations.” Carcinogenesis (New York) [Oxford], vol. 26, no. 1, January 2005, pp. 93–101, https://doi.org/10.1093/carcin/bgh294.
Kaufmann, William K. “Pathways of Human Cell Post-Replication Repair.” Carcinogenesis (New York) [Oxford], vol. 10, no. 1, January 1989, pp. 1–11, https://doi.org/10.1093/carcin/10.1.1.
Long, Alexandra S., et al. “Benchmark Dose Analyses of Multiple Genetic Toxicity Endpoints Permit Robust, Cross-Tissue Comparisons of MutaMouse Responses to Orally Delivered Benzo[a]Pyrene.” Archives of Toxicology [Berlin/Heidelberg], vol. 92, no. 2, February 2018, pp. 967–82, https://doi.org/10.1007/s00204-017-2099-2.
Mimmler, Maximilian, et al. “DNA Damage Response Curtails Detrimental Replication Stress and Chromosomal Instability Induced by the Dietary Carcinogen PhIP.” Nucleic Acids Research [England], vol. 44, no. 21, December 2016, pp. 10259–76, https://doi.org/10.1093/nar/gkw791.
Nikolova, Teodora, et al. “The γH2AX Assay for Genotoxic and Nongenotoxic Agents: Comparison of H2AX Phosphorylation with Cell Death Response.” Toxicological Sciences [United States], vol. 140, no. 1, July 2014, pp. 103–17, https://doi.org/10.1093/toxsci/kfu066.
Pavel Rossner, et al. “Genetic Toxicology and Carcinogenesis.” Toxicology for the Health and Pharmaceutical Sciences, edited by Antonio Peña-Fernández et al., 1st ed., CRC Press, 2022, pp. 81–97, https://doi.org/10.1201/9780203730584-5.
Rossner, Pavel, et al. “Molecular Epidemiology Focused on Airborne Carcinogens.” Air Pollution and Health Effects, edited by Srikanth S. Nadadur and John W. Hollingsworth, Springer London, Limited, 2015, pp. 185–212, https://doi.org/10.1007/978-1-4471-6669-6_7.
Tu, Lan Chun, et al. “Hedamycin, a DNA Alkylator, Induces γH2AX and Chromosome Aberrations: Involvement of Phosphatidylinositol 3-Kinase–Related Kinases and DNA Replication Fork Movement.” Molecular Cancer Therapeutics, vol. 4, no. 8, August 2005, pp. 1175–85, https://doi.org/10.1158/1535-7163.MCT-05-0054.